Pathway figure: Long Non-coding RNAs in Pathogenesis of Neurodegenerative Diseases
Paper: Long Non-coding RNAs in Pathogenesis of Neurodegenerative Diseases. Shiyue Zhou, et al. Front Cell Dev Biol. 2021;9:719247. PMC8435612, F2
Possible Homo sapiens genes, matched automatically to the figure's text: APP, BACE1-AS, LINC00507, MAPT, FZD3, GSK3B, SOX21-AS1, NEAT1, IL6, IL18, MEG3

Caption: Molecular mechanism of lncRNAs and miRNAs mediated accumulation of Aβ plaques and pTAU, neuronal apoptosis and neuroinflammation in AD. (A) Dysregulation of BACE1-AS, XIST, and lnc-51A leads to overproduction of Aβ, contributing to pathogenesis of AD. BACE1-AS, XIST, and lnc-51A are highly expressed in brains of the AD patients and APP transgenic mice, regulates the expression of BACE1 mRNA and increases the production of Aβ. Enhanced expression of lnc-51A in AD patient altered splicing mode of SORL1, thereby causing damage to APP processing and leading to promotion of the A β deposition. XIST and BACE1 are targets of miR-124 because there is a binding site in these two targets. The XIST-miR-124-BACE1 axis regulates the expression of BACE1 in AD, determining the formation of Aβ. (B) LncRNAs regulate pTAU accumulation. Linc-00507, SOX21-AS1, and NEAT1 have been characterized to be involved in Tau hyperphosphorylation. Significantly upregulated expression of linc-00507 downregulates miR181c-5p, thereby elevating the levels of MAPT and TTBK1 and consequently enhancing hyperphosphorylation of tau protein by activating P25/P35/GSK3β signaling pathway. On the other hand, silencing of SOX21-AS1 could attenuate the level of Tau phosphorylation mediated by miR107 inhibition. Similarly, downregulation of NEAT1 promoted Tau protein phosphorylation via FZD3/GSK3 β/p-tau pathway. (C) LncRNAs regulate neuronal apoptosis. LncRNA-SNHG1, lnc-EBF3-AS, and MEG3 have been identified to be involved in neuronal apoptosis, linking to pathogenesis of AD. SNHG1 silencing inhibited miR-137, therefore repressing KRENEN1 expression and increasing cell viability and inhibiting apoptosis. was maladjusted in late-onset AD patients (), its upregulation of lnc-EBF3-AS stimulated the expression of EBF3, thus promoting the apoptosis of neurons in AD. (D) LncRNAs regulate neuroinflammation. Some lncRNAs, and miRNAs such as MALAT1 and MEG3, have been identified to be involved in the neuroinflammation. Upregulation of MALAT1 downregulated expression several inflammation-related miRNAs, such as miR-125b and miR-155. These miRNAs target to the genes involved in many signaling pathways, such as JAK signal transduction and activator of transcription (STAT) pathway, nuclear factor –kB (NF-kB) signaling pathway, JNK pathway and p38 signaling pathway, thereby inhibiting neuroinflammation of AD. downregulated expression of MEG3 promoting the occurrence of inflammation.
